Increased Kisspeptin levels in anteroventral periventricular nucleus (AVPV) leads to Increased, secretion of GnRH from hypothalamus
Key event relationship 3714, AOP-Wiki
Upstream event: Increased Kisspeptin levels in anteroventral periventricular nucleus (AVPV)
Downstream event: Increased, secretion of GnRH from hypothalamus

Taxa (evidence): mammals (moderate)
Life stages: Adult, reproductively mature (moderate), Juvenile (moderate)
Sex: Unspecific (high)

Part of:
- Activation, estrogen receptor alpha leads to persistent vaginal cornification via increased kisspeptin release (AOP 623)
- Activation, estrogen receptor alpha leads to increased uterine weight via earlier proliferation of cells of the uterine lining (AOP 637)
- Activation, estrogen receptor alpha leads to precocious puberty via increased kisspeptin release (AOP 639)
- Activation, estrogen receptor alpha leads to decreased fertility via prolonged estrus cycle (AOP 640)

Description:
Kisspeptin is a key signalling neuropeptide hormone in mammals and some other vertebrates. The kisspeptin gene (KISS1) encodes a 145 amino acid prepolypeptide that is converted to 4 active peptides with names based on the number of amino acids (kisspeptin-54, 14, 13, 10); each active peptide is able to activate kisspeptin receptor (GPR54, KISS1R) because of a conserved c-terminal region Arg-Phe-NH2 group (Hu et al. 2018). Kisspeptin is released by the anteroventral periventricular nucleus (AVPV) region of the hypothalamus, and binds kisspeptin receptors (GPR54, KISS1R) on Gonadotropin-releasing hormone neurons.
Gonadotropin-releasing hormone (GnRH) is produced by the hypothalamus. Gonadotropin-releasing hormone is a peptide hormone composed of 10 amino acids (Hassanein et al. 2024). The C terminal (Pro-Gly-NH2) is involved in receptor binding, with the N-terminal (pGlu-His-Trp-Ser) involved in receptor activation (Hassanein et al. 2024). Increased kisspeptin results in increased levels of released GnRH.

Evidence collection:
This Key Event Relationship was part of an Environmental Protection Agency effort to develop AOPs that establish scientifically supported causal linkages between alternative endpoints measured using new approach methodologies (NAMs) and guideline apical endpoints measured in Tier 1 and Tier 2 test guidelines (U.S. EPA, 2025) employed by the Endocrine Disruptor Screening Program (EDSP). A series of key events that represent significant, measurable, milestones connecting molecular initiation to apical endpoints indicative of adversity were identified based on scientific review articles and empirical studies. Additionally, scientific evidence supporting the causal relationships between each pair of key events was assembled and evaluated. The present effort focused primarily on empirical studies with laboratory rodents and other mammals.
Empirical studies are focused on increased release of kisspeptin from anteroventral periventricular nucleus (AVPV) neurons and resulting increased secretion of GnRH from hypothalamus, in support of development of AOP 623.
Authors of KER 3714 did a further evaluation of published peer-reviewed literature to provide additional evidence in support of the key event relationship. The literature used to support this KER began with the test guidelines and followed to primary, secondary, and/or tertiary works concerning the relevant underlying biology. In addition, search engines were used to target journal articles with terms ‘kisspeptin’ and ‘Gonadotropin-releasing hormone’ to locate representative empirical studies that support the key event relationship.
Following initial human effort in AOP development, artificial Intelligence (AI)-assisted literature search and synthesis, using EPA-AI GPT5, was used to identify additional literature, and draft Uncertainties and Inconsistencies content of this KER page. Additionally, EPA-AI GPT5 was also used to check for additional text improvement in other sections. All content generated through this process were reviewed and verified by the KER author against literature sources, prior to inclusion.

Biological plausibility:
Increased release of kisspeptin from anteroventral periventricular nucleus (AVPV) neurons and resulting increased secretion of GnRH from hypothalamus have been studied in laboratory mammals by addition of estrogen compounds (Clarkson et al. 2008; Kristz et al. 2015) and toxicants (Wang et al. 2014; Kristz et al. 2015). Gene knock-out and ovariectomized animal studies have been useful in essentiality of kisspeptin genes and signalling hormones in the hypothalamus- pituitary-gonadal (HPG) axis, with hormone addition restoring function (Clarkson et al. 2008). In the anteroventral periventricular nucleus region of the hypothalamus, gonadotropin-releasing hormone neurons contain kisspeptin receptors (GPR54, KISS1R), and kisspeptin stimulates the release of GnRH by binding to the receptors on GnRH neurons.

Empirical evidence:
Species | Duration | Dose | Increased AVPV Kisspeptin? | Increased GnRH? | Summary | Citation
Mice (Mus musculus) | 1 week | 1 ug/20 ug BW 17B-estradiol, ovariectomized. | yes | yes | Female ovariectomized mice exposed to estradiol had statistically significant increased kisspeptin activity by signalling by c-FOS expression (as a molecular marker for kisspeptin neural activity) leading to statistically significant increased GnRH activity by c-FOS expression (as a molecular marker for GnRH neural activity), with no expression of c-FOS by GnRH neurons with kisspeptin knock-out genes. | Clarkson et al. (2008)
Mice (Mus musculus) | 6 hours | 20 ug/kg/bw BPA | yes | yes | Female mice exposed to BPA had statistically significant increased AVPV-Kiss1 mRNA and statistically significant increased AVPV kisspeptin protein at proestrus leading to statistically significant increased GnRH mRNA at proestrus. | Wang et al. (2014)
Rats (Rattus norvegicus) | 10 days | 10 ug/kg/bw ethinyl estradiol, 10 mg/kg/ bw ZEA | yes | yes | Female mice exposed to ethinyl estradiol or ZEA had statistically significant increased AVPV-Kiss1 mRNA leading to statistically significant increased GnRH mRNA. | Kristz et al. (2015)

Uncertainties and inconsistencies:
Kisspeptin expression levels are brain-region specific, classically with activation of ERα receptors in the AVPV region leading to positive feedback on kisspeptin production, and activation of ERα receptors in the ARC region leading to negative feedback on kisspeptin production (Uenoyama et al. 2021; Hernandez et al. 2025). In studies of laboratory rodents, careful attention should be paid to locating response to a particular region of the brain.

Taxonomic applicability:
Life Stage: Applies to adult, reproductively mature and juvenile.
Sex: Applies to both males and females as both sexes require Kisspeptin-GnRH signalling for hormone pathways.
Taxonomic: Primarily studied in humans and laboratory rodents. Plausible for most mammals due to conserved role of kisspeptin in hormone pathways involved in the hypothalamus-pituitary-gonadal axis processes. For vertebrates, kisspeptin and kisspeptin receptors are absent from bird species although gonadotropin-releasing hormone present (Sivalingam et al. 2022; Duan and Allard 2020); kisspeptin and gonadotropin-releasing hormone widespread among other vertebrates, including amphibians, reptiles, and mammals (Duan and Allard 2020).

References:
Clarkson J, d’Anglemont de Tassigny X, Moreno AS, Colledge WH, Herbison AE. 2008. Kisspeptin–GPR54 signaling is essential for preovulatory gonadotropin-releasing hormone neuron activation and the luteinizing hormone surge. Journal of Neuroscience 28(35): 8691–8697.
Duan C, Allard J. 2020. Gonadotropin-releasing hormone neuron development in vertebrates. General and Comparative Endocrinology. 292: 113465.
Hernandez VS, Zetter MA, Hernandez-Perez OR, Hernandez-Gonzalez R, Camacho-Arroyo I, Millar RP, Eiden LE, Zhang L. 2025. Comprehensive chemoanatomical mapping, and the gonadal regulation, of seven kisspeptin neuronal populations in the mouse brain. Journal of Neuroendocrinology 37(5):e70019.
Hu KL, Zhao H, Chang HM, Yu Y, Qiao J. 2018. Kisspeptin/Kisspeptin Receptor System in the Ovary. Frontiers in Endocrinology 8: 365.
Hassanein, E.M., Szelényi, Z., Szenci, O. 2024. Gonadotropin-Releasing Hormone (GnRH) and Its Agonists in Bovine Reproduction I: Structure, Biosynthesis, Physiological Effects, and Its Role in Estrous Synchronization. Animals 14: 1473.
Kriszt R, Winkler Z, Polyak A, Kuti D, Molnar C, Hrabovszky E, Kallo I, Szoke Z, Ferenczi S, Kovacs KJ. 2015. Xenoestrogens Ethinyl Estradiol and Zearalenone Cause Precocious Puberty in Female Rats via Central Kisspeptin Signaling. Endocrinology 156(11): 3996-4007.
Sivalingam M, Ogawa S, Trudeau VL, Parhar IS. 2022. Conserved functions of hypothalamic kisspeptin in vertebrates. General and Comparative Endocrinology 317: 113973.
Uenoyama, Y., Inoue, N., Nakamura, S., and Tsukamura, H. Kisspeptin Neurons and Estrogen–Estrogen Receptor α Signaling: Unraveling the Mystery of Steroid Feedback System Regulating Mammalian Reproduction. 2021. International Journal of Molecular Sciences 22(17): 9229.
U.S. Environmental Protection Agency. 2025. EDSP Test Guidelines and Guidance Document. https://www.epa.gov/test-guidelines-pesticides-and-toxic-substances/edsp-test-guidelines-and-guidance-document (retrieved 25 July 2025).
Wang X, Chang F, Bai Y, Chen F, Zhang J, Chen L. 2014. Bisphenol A enhances kisspeptin neurons in anteroventral periventricular nucleus of female mice. Journal of Endocrinology 28(35): 201-213.
Italics indicate edits from John Frisch February 2026. A full list of updates can be found in the Change Log on the View History page.